# Bretazenil (USAN/INN)
KEGG drug D03155

Properties
  Formula: C19H20BrN3O3
  Exact mass: 417.0688
  Mol weight: 418.28

Efficacy
  Antianxiety

Pathways of the targets
  Neuroactive ligand-receptor interaction (hsa04080)
  GABAergic synapse (hsa04727)

Class
  Neuropsychiatric agent
  DG01567  GABA-A receptor agonist

Classification
  Drug groups > Neuropsychiatric agent > DG01567  GABA-A receptor agonist
  Target-based classification of drugs > Ion channels > Ligand-gated ion channels > GABA (ionotropic) > GABR

Cross-references
  CAS: 84379-13-5
  PubChem: 17397309
  PDB-CCD: QMU[PDBj]
  LigandBox: D03155
  NIKKAJI: J246.968E
